Reaction: PMF (MNXM01) [side 1] + L-rhamnose (MNXM733619) [side 1] = PMF (MNXM01) [side 2] + L-rhamnose (MNXM733619) [side 2]
Mass and charge balanced. Transport between compartments.
Compounds:
- PMF (MNXM01; mnx:PMF), H, charge 1, SMILES [H+]
- L-rhamnose (MNXM733619; chebi:16055), C6H12O5, charge 0, SMILES C[C@H](O)[C@H](O)[C@@H](O)[C@@H](O)C=O

The same reaction in each source database:
- MetaCyc: H+ [outside] + L-rhamnose [outside] <=> H+ [inside] + L-rhamnose [inside]

Names: L-rhamnose:proton symport

Source identifiers: MetaCyc TRANS-RXN-112
MetaNetX MNXR146308
